Reaction: 3 Oxophenylpentanoyl CoA (MNXM1091909) + NADPH (MNXM738702) = 3 Hydroxyphenylpentanoyl CoA (MNXM1092464) + NADP(+) (MNXM5)
Not balanced or not checked.
Compounds:
- 3 Oxophenylpentanoyl CoA (MNXM1091909; biggM:3opptcoa)
- NADPH (MNXM738702; chebi:57783), C21H26N7O17P3, charge -4, SMILES NC(=O)C1=CN([C@@H]2O[C@H](COP(=O)([O-])OP(=O)([O-])OC[C@H]3O[C@@H](N4C=NC5=C4N=CN=C5N)[C@H](OP(=O)([O-])[O-])[C@@H]3O)[C@@H](O)[C@H]2O)C=CC1
- 3 Hydroxyphenylpentanoyl CoA (MNXM1092464; biggM:R_3hpptcoa)
- NADP(+) (MNXM5; chebi:58349), C21H25N7O17P3, charge -3, SMILES NC(=O)C1=CC=C[N+]([C@@H]2O[C@H](COP(=O)([O-])OP(=O)([O-])OC[C@H]3O[C@@H](N4C=NC5=C4N=CN=C5N)[C@H](OP(=O)([O-])[O-])[C@@H]3O)[C@@H](O)[C@H]2O)=C1

The same reaction in each source database:
- BiGG: Nicotinamide adenine dinucleotide phosphate + 3 Hydroxyphenylpentanoyl CoA = H+ + Nicotinamide adenine dinucleotide phosphate - reduced + 3 Oxophenylpentanoyl CoA

Names: R Hydroxyacyl CoANADP oxidoreductase

Source identifiers: BiGG RHACOARP50
MetaNetX MNXR162577
